# HrcA regulon

Organism: Ralstonia eutropha H16
Source: RegPrecise 3
Regulator type: Transcription factor
Regulation mode: repressor
Size: 3 genes in 2 operons
Method: comparative genomics reconstruction; positions are relative to the first gene's start codon

Regulated operons:
Operon groS-groL
  Site: TTAGCACTCGTCAGGGGTGAGTGCTAA at -121 (score 7.8)
  groS (H16_A0705): Heat shock protein 60 family co-chaperone GroES
  groL (H16_A0706): Heat shock protein 60 family chaperone GroEL
Operon rpoH
  Site: TTAGCACTCACCCGGCCTGAGTGCTAA at -104 (score 7.9)
  rpoH (H16_A0354): Heat shock response RNA polymerase sigma factor RpoH (Sigma 32)

Biological process: Heat shock response
Effector: Heat shock
Regulator family: HrcA
Regulator locus tag: H16_A1133
Regulog: HrcA - Ralstonia
